Molecular mechanism of regulating skin immune homeostasis
Symbiotic bacteria-mediated imbalance and repair of immune homeostasis: exploring novel mechanisms of microbiome-host interactions in atopic dermatitis. Xingyue Lai, et al. Front Immunol. 2025;16(NA). PMC12325196, F2

Molecular mechanism of regulating skin immune homeostasis. This figure depicts the molecular mechanisms by which immune cells on the skin surface and commensal microbiota regulate immune homeostasis through the STAT6 signaling pathway. TH2 cells secrete IL-4 and IL-13, which bind to the IL-4 receptor (IL-4Ra) on monocytes and mast cells, activating the JAK-1/STAT6 pathway. Meanwhile, the commensal microbiota may influence STAT6 phosphorylation through metabolites or direct signaling. (LCs, Langerhans cells; TSLP, Thymic Stromal Lymphopoietin; Th1 cell, T Helper 1 Cell; NK cell, Natural Killer cell; IFN-γ, Interferon-gamma; M0, resting macrophages; M1, M1 Macrophages; M2, M2 Macrophages; IL-4, Interleukin-4; IL-13, Interleukin-13; Th2 cell, T Helper 2 Cell; IL-4Rα, Interleukin-4 Receptor Alpha; LD, Linker Domain; FnIII, Fibronectin Type III Domain; TNF-α, Tumor Necrosis Factor Alpha; PP, Phosphorylation; JAK-1, Janus Kinase 1; STAT6, protein; Y575/PY60/Y713, phosphorylation site)
